MNXR193221: reaction in the MetaNetX namespace

Reaction: cytidylyl molybdenum cofactor (trioxo) + a cytidylyl molybdenum cofactor chaperone = a [cytidylyl molybdenum cofactor chaperone]-cytidylyl molybdenum cofactor
Not balanced or not checked.
Compounds:
- cytidylyl molybdenum cofactor (trioxo) (MNXM1132369; metacycM:CPD-23445), C19H22MoN8O16P2S2, charge -3, SMILES NC1=NC(=O)N([C@@H]2O[C@H](COP(=O)([O-])OP(=O)([O-])OC[C@H]3O[C@H]4NC5=C(N[C@H]4C4=C3S[Mo](=O)(=O)([O-])S4)C(=O)NC(N)=N5)[C@@H](O)[C@H]2O)C=C1
- a cytidylyl molybdenum cofactor chaperone (MNXM1136399; metacycM:MCD-Chaperones)
- a [cytidylyl molybdenum cofactor chaperone]-cytidylyl molybdenum cofactor (MNXM1134474; metacycM:Loaded-MCD-Chaperones), C19H22MoN8O16P2S2*, charge -2, SMILES [*]O[Mo]1(=O)(=O)SC2=C(S1)[C@@H]1NC3=C(N=C(N)NC3=O)N[C@@H]1O[C@@H]2COP(=O)([O-])OP(=O)([O-])OC[C@H]1O[C@@H](N2C=CC(N)=NC2=O)[C@H](O)[C@@H]1O

The same reaction in each source database:
- MetaCyc RXN-21561: cytidylyl molybdenum cofactor (trioxo) + a cytidylyl molybdenum cofactor chaperone => a [cytidylyl molybdenum cofactor chaperone]-cytidylyl molybdenum cofactor
